MNXR199215: alpha-(1->3)-L-fucosyltransferase

Reaction: GDP + III3,IV2Fuca,IV3GalNAca-nLc4-Cer = Type II A antigen + GDP-L-fucose
Not balanced or not checked.
Compounds:
- GDP (MNXM1103287; keggG:G10620)
- III3,IV2Fuca,IV3GalNAca-nLc4-Cer (MNXM527318; keggG:G00734)
- Type II A antigen (MNXM729470; keggG:G00054)
- GDP-L-fucose (MNXM731357; keggG:G10615)
EC numbers: 2.4.1.65 (3-galactosyl-N-acetylglucosaminide 4-alpha-L-fucosyltransferase)

The same reaction in each source database:
- KEGG R13173 (alpha-(1->3)-L-fucosyltransferase): Type II A antigen + GDP-L-fucose <=> III3,IV2Fuca,IV3GalNAca-nLc4-Cer + GDP
